Biosynthesis of peramine in Epichloe festucae

Organism: Epichloe festucae (NCBI taxon 35717)
Biosynthetic class: NRPS, Type I
Locus: AB205145.1, positions 14489-22810
Annotation: completeness unknown, quality questionable.

Compounds
peramine: SMILES CN1C(=CN2C=CC=C2C1=O)CCCN=C(N)N; database ids pubchem:114748

Genes, in cluster order
perA (BAE06845.2; 2773 aa, + strand): peramine synthetase. predicted role: biosynthetic; domain order AMP-binding - PCP - Condensation_DCL - AMP-binding - nMT - PCP - NAD_binding_4

Assembly line
Modules named Unk have no recorded position, so they may be out of order or listed twice.
Module Unk01 on perA (NRPS type1): adenylation selecting 1-pyrroline-5-carboxylic acid [Structure-based inference; Sequence-based prediction; Homology]
Module Unk02 on perA (NRPS type1): adenylation selecting arginine [Structure-based inference; Sequence-based prediction]

References: PMID 16091042